Reaction: 1,4,5-trihydroxy-6,7,8-trimethoxy-2-methylanthraquinone = robustaquinone G
Not balanced or not checked.
Compounds:
- 1,4,5-trihydroxy-6,7,8-trimethoxy-2-methylanthraquinone (MNXM32328; metacycM:CPD-9633), C18H16O8, charge 0, SMILES COC1=C(O)C2=C(C(=O)C3=C(C2=O)C(O)=CC(C)=C3O)C(OC)=C1OC
- robustaquinone G (MNXM81044; metacycM:CPD-9621), C18H14O8, charge 0, SMILES COC1=C(OC)C2=C(C(=O)C3=C(C2=O)C(O)=C(C)C=C3O)C2=C1OCO2

The same reaction in each source database:
- ModelSEED: 1,4,5-trihydroxy-6,7,8-trimethoxy-2-methylanthraquinone = 2 H+ + 1,4-dihydroxy-7,8-dimethoxy-2-methyl-5,6-methylenedioxyanthraquinone

Names: RXN-9120.c

Source identifiers: ModelSEED rxn28438
MetaNetX MNXR178302
